Trigger factor (tig, b0436, UniProt P0A850); also called TF

Organism: Escherichia coli K-12 MG1655
EC: 5.2.1.8
General function: Posttranslational modification, protein turnover, chaperones
Specific function: Involved in protein export. Acts as a chaperone by maintaining the newly synthesized protein in an open conformation. Binds to nascent polypeptide chains via ribosomal protein L23 (PubMed:12226666)

Gene Ontology
Process: cellular protein metabolic process; establishment of localization; macromolecule metabolic process; metabolic process; protein folding; protein metabolic process; protein transport; transport

References
PMID 2684651, PMID 12581648, PMID 9278503, PMID 15148364, PMID 2843289, PMID 2211496, PMID 16738553, PMID 12226666, PMID 9298646, PMID 2197275, PMID 12452438, PMID 8612805, PMID 12756233, PMID 8521806